Possible Homo sapiens genes, matched automatically to the figure's text: JAK2, STAT4, STAT3, STAT6, TYK2, IL4R, IL10RA, JAK3

Caption: Here, we summarize key signaling mediators and receptors in common and distinct pathways. (A) IL-4-stimulated Stat6 activation is mediated by Jak1, which is required for M2-like polarization. (B) IL-6-treated macrophage polarization is induced by the activation of Jak2/Stat3 signaling pathway. (C) Jak2 and Tyk2 are required for Stat3 activation in IL-10-dependent M2-like polarization. (D) Jak2 controls Stat4 activation in IL-12-treated monocytes, which could induce M1-like polarization. (E) Jak2 and Tyk2 are the upstream regulators of Stat3 and Stat6 activation in IL-13-stimulated monocytes, which eventually induce the M2-like polarization.
Paper: SOCS molecules: the growing players in macrophage polarization and function. Dexi Zhou, et al. Oncotarget. 2017 Sep 1;8(36):60710-60722. PMC5601173, Figure 3
Pathway figure: SOCS molecules: the growing players in macrophage polarization and function
